Text mining of the figure suggests these Caenorhabditis elegans genes: daf-16, daf-9, daf-12

Caption: Mn-SOD regulates the expression of fecundity genes in nematodes. (a) qRT-PCR of nematode fecundity genes after Mn-SOD interference. The fecundity genes were daf-16/FOXO, daf-9/CYP450 and daf-12/nuclear hormone receptor (NHR). The grey columns (Bx + H2O) represent the nematodes soaked in dsGFP as a control, while the cyan columns (Bx + Mn-SOD dsRNA) represent nematodes soaked in Mn-SOD dsRNA. Final concentration of Mn-SOD dsRNA used: 60 µg ml−1. Error bars represent ±s.e. *p < 0.05; **p < 0.01. (b) Diagram showing the relationship between the insulin signalling pathway and the ROS pathway. Black arrows represent induction, while the terminated black lines represent suppression. Red arrows were our results.
Paper: Enhancement of oxidative stress contributes to increased pathogenicity of the invasive pine wood nematode. Wei Zhang, et al. Philos Trans R Soc Lond B Biol Sci. 2019 Mar 4;374(1767):20180323. PMC6367158, F5
Pathway figure: Mn-SOD regulates the expression of fecundity genes in nematodes
